Molybdopterin biosynthesis in Yersinia pseudotuberculosis serotype O:3 (strain YPIII)

Class: Cofactor biosynthesis

Member: Cyclic pyranopterin monophosphate synthase, gene moaC (YPK_2921), UniProt B1JSR4, EC 4.6.1.17
  (8S)-3',8-cyclo-7,8-dihydroguanosine 5'-triphosphate = cyclic pyranopterin phosphate + diphosphate [RHEA:49580]
  Evidence for the pathway: by sequence model
